MNXR162690: Sphingomyelin Synthase, Formation of Sm (D18:1/14:0)

Reaction: Ceramide (homo sapiens) + phosphatidylcholine(1+) = Diacylglycerol (homo sapiens) + Sm (D18:1/14:0), Sphingomyelin
Not balanced or not checked.
Compounds:
- Ceramide (homo sapiens) (MNXM1103817; biggM:crm_hs), C19H36NO3*, charge 0, SMILES [*]C(=O)N[C@@H](CO)[C@H](O)/C=C/CCCCCCCCCCCCC
- phosphatidylcholine(1+) (MNXM726687; chebi:49183), C10H19NO8P*2, charge 1, SMILES [*]C(=O)OCC(COP(=O)(O)OCC[N+](C)(C)C)OC([*])=O
- Diacylglycerol (homo sapiens) (MNXM738565; biggM:dag_hs), C47H68O5, charge 0, SMILES CCC=CC/C=C\C/C=C\C/C=C\C/C=C\CC=CCCC(=O)OC[C@H](CO)OC(=O)CC/C=C\C/C=C\C/C=C\C/C=C\C/C=C\C/C=C\CC
- Sm (D18:1/14:0), Sphingomyelin (MNXM744887; biggM:sphmyln18114_hs), C37H76N2O6P, charge 1, SMILES CCCCCCCCCCCCC/C=C/C(O)C(COP(=O)(O)OCC[N+](C)(C)C)NC(=O)CCCCCCCCCCCCC

The same reaction in each source database:
- BiGG SMS1 (Sphingomyelin Synthase, Formation of Sm (D18:1/14:0)): Diacylglycerol (homo sapiens) + Sm (D18:1/14:0), Sphingomyelin = Ceramide (homo sapiens) + Phosphatidylcholine (homo sapiens)
